EC 5.5.1.3: Tetrahydroxypteridine cycloisomerase (BRENDA)
Reaction: Tetrahydroxypteridine = Xanthine-8-carboxylate
Class: Isomerases > Intramolecular lyases > Intramolecular lyases (only sub-subclass identified to date)
Synonyms: Isomerase, tetrahydroxypteridine cyclo-

Protein in Alcaligenes faecalis: studied in [McNutt 1964, McNutt 1962]
Substrates and products in Alcaligenes faecalis: 1,3,8-trimethyltetraoxypteridine -> 1,3,9-trimethylxanthine-8-carboxylate [McNutt 1964]; not: 6,7-dioxypteridine, 2-amino-6,7-dioxypteridine, 4,6,7-trioxypteridine, leucopterin, 1-monomethyltetraoxypteridine, 3-monomethyltetraoxypteridine, 8-monomethyltetraoxypteridine, , 4-amino-5-oxalamino-2,6-dioxypteridine [McNutt 1964]; Tetraoxypteridine -> Xanthine-8-carboxylate [McNutt 1964, McNutt 1962]; not: 8-carboxylxanthine-8-carboxylate [McNutt 1962]
Metals and ions in Alcaligenes faecalis: no metal ion required [McNutt 1964]
Inhibitors (-) in Alcaligenes faecalis: 2-mercaptoethanol [McNutt 1964]; Co2+ [McNutt 1964]; Cu2+ [McNutt 1964]; hydroxylamine [McNutt 1964]; KCN [McNutt 1964]; p-chloromercuribenzoate [McNutt 1964]; phosphate buffer [McNutt 1964]
Specific activity in Alcaligenes faecalis: 0.433 µmol/min/mg (substrate tetraoxypteridine) [McNutt 1964]
pH optimum in Alcaligenes faecalis: 7-8 [McNutt 1964]
Storage in Alcaligenes faecalis: frozen, several days [McNutt 1964]

References:
[McNutt 1964] McNutt, W.S.; Damle, S.P. Tetraoxypteridine Isomerase (1964), J. Biol. Chem., 239, 4272-4279.
[McNutt 1962] McNutt, W.S. The Metabolism of Isoxanthopterin by Alcaligenes faecalis (1962), J. Biol. Chem., 238, 1117-1121.